Organism: Solanum lycopersicum
Source: GreenCells
Tissue: shoot apex

Published markers (4):
- Solyc12g094700.3:  -
- Solyc04g082710.4:  -
- LOC101246709 (low-temperature-induced cysteine proteinase-like):  -
- LOC101256135 (cysteine proteinase mucunain-like):  -

Cell type: Tracheary element, shoot apex
